Reaction: (2E)-geranyl diphosphate = diphosphate + beta-myrcene
Mass and charge balanced.
Compounds:
- (2E)-geranyl diphosphate (MNXM100; chebi:58057), C10H17O7P2, charge -3, SMILES CC(C)=CCC/C(C)=C/COP(=O)([O-])OP(=O)([O-])[O-]
- diphosphate (MNXM11; chebi:33019), HO7P2, charge -3, SMILES [H]OP(=O)([O-])OP(=O)([O-])[O-]
- beta-myrcene (MNXM2022; chebi:17221), C10H16, charge 0, SMILES C=CC(=C)CCC=C(C)C

The same reaction in each source database:
- KEGG: Geranyl diphosphate <=> Myrcene + Diphosphate
- MetaCyc: geranyl diphosphate => beta-myrcene + diphosphate
- Rhea: (2E)-geranyl diphosphate = beta-myrcene + diphosphate
- ModelSEED: Geranyldiphosphate = PPi + H+ + Myrcene

Names: geranyldiphosphate diphosphate-lyase (myrcene-forming); R02009; geranyl-diphosphate diphosphate-lyase (myrcene-forming); geranyldiphosphate diphosphate lyase (myrcene forming); myrcene synthase
EC numbers: 4.2.3.15 (myrcene synthase)
Source identifiers: KEGG R02009, MetaCyc RXN-5110, Rhea 16965, ModelSEED rxn01471
MetaNetX MNXR107276
